MNXR114617: ADP:thiamin-diphosphate phosphotransferase

Reaction: thiamine triphosphate + AMP = thiamine diphosphate + ADP
Mass and charge balanced.
Compounds:
- thiamine triphosphate (MNXM1341; chebi:58938), C12H16N4O10P3S, charge -3, SMILES CC1=NC(N)=C(C[N+]2=CSC(CCOP(=O)([O-])OP(=O)([O-])OP(=O)([O-])[O-])=C2C)C=N1
- AMP (MNXM728294; chebi:456215), C10H12N5O7P, charge -2, SMILES NC1=NC=NC2=C1N=CN2[C@@H]1O[C@H](COP(=O)([O-])[O-])[C@@H](O)[C@H]1O
- thiamine diphosphate (MNXM256; chebi:58937), C12H16N4O7P2S, charge -2, SMILES CC1=NC(N)=C(C[N+]2=CSC(CCOP(=O)([O-])OP(=O)([O-])[O-])=C2C)C=N1
- ADP (MNXM40333; chebi:456216), C10H12N5O10P2, charge -3, SMILES NC1=NC=NC2=C1N=CN2[C@@H]1O[C@H](COP(=O)([O-])OP(=O)([O-])[O-])[C@@H](O)[C@H]1O
EC numbers: 2.7.4.3 (adenylate kinase)

The same reaction in each source database:
- KEGG R11319 (ADP:thiamin-diphosphate phosphotransferase): Thiamin diphosphate + ADP <=> Thiamin triphosphate + AMP
- Rhea 69180: thiamine diphosphate + ADP = thiamine triphosphate + AMP
